ESRRG (Homo sapiens): relations recorded in Comparative Toxicogenomics Database
Gene-to-gene relations here were derived automatically, often by joining two papers through a shared chemical. They need not mean that one gene acts on the other.

ESRRG changes the state of CNR2 [PMID 27194477, 30102254, 31912162]; CREB3L3 [PMID 23894352, 31912162]; CYP27A1 [PMID 23894352, 31912162]; CYP7A1 [PMID 23894352, 31912162]; IL2 [PMID 21511917, 31912162]; PARP1 [PMID 29441458, 31912162, 32357311]; PPARG [PMID 21511917, 31912162].
ESRRG controls expression of DAGLA [PMID 31912162]; DAGLB [PMID 31912162]; FGF21 [PMID 27455076]; MMP2 [PMID 27038254]; MMP9 [PMID 27038254]; TFF1.
ESRRG has its expression controlled by NOG [PMID 27188386]; PPARA [PMID 19710929].
ESRRG has its state changed by ADIPOQ [PMID 19081562, 22935422]; AKR1C3 [PMID 19010312, 20036328, 22935422]; BMP15 [PMID 22366471, 22935422]; BMP2 [PMID 22935422, 23313114]; CGA [PMID 19501113, 20378682, 22451503, 22935422]; CGB3 [PMID 8263139, 18191855, 19368227, 20130263, 22429990, 22461451 and 2 more]; CGB5 [PMID 8263139, 18191855, 19368227, 20130263, 22429990, 22461451 and 2 more]; CGB8 [PMID 8263139, 18191855, 19368227, 20130263, 22429990, 22461451 and 2 more]; COMT [PMID 15288375, 22935422]; CYP19A1 [PMID 9435150, 16024248, 16030167, 16054388, 16569475, 21259292 and 4 more]; CYP1A1 [PMID 22935422, 31374317]; CYP1A2 [PMID 12814970, 14638870]; CYP1B1 [PMID 14638870, 15479032]; CYP2C19 [PMID 9714305, 22935422]; ESR1 [PMID 16061840, 22935422]; ESRRA [PMID 20351196, 22935422]; FGF8 [PMID 22935422]; FGF9 [PMID 22798350, 22935422]; FLG [PMID 23583298, 28525834]; FSHB [PMID 8263139, 17028438, 18535249, 19081562, 19501113, 22067323 and 12 more]; GDF9 [PMID 22366471, 22935422]; HSD17B1 [PMID 16054388, 18855374, 22935422]; HSD17B12 [PMID 16166196, 17280614, 17641292, 22935422]; HSD17B2 [PMID 16054388, 22935422]; HSD17B4 [PMID 16054388, 22935422].
ESRRG has its state changed by HSD17B7 [PMID 16054388, 22935422]; IGF1 [PMID 17656051, 19081562, 21239528, 21315524, 22798350, 22935422 and 2 more]; IGF2 [PMID 22935422, 24055520]; LHB [PMID 8263139, 19394185, 22935422, 23433069]; NAMPT [PMID 22935422, 23315983]; PRL [PMID 2943108, 12650681, 22935422]; SLC22A6 [PMID 14638870, 21244849]; SLC22A8 [PMID 14638870, 21244849]; SULT1E1 [PMID 22935422]; TGFB1 [PMID 18635743, 22935422]; TNF [PMID 16030167, 22935422]; UGT2B15 [PMID 23583298, 33113465].
ESRRG is affected by 1,1,1-trichloro-2,2-bis(4-hydroxyphenyl)ethane [PMID 31127318]; 17beta-estradiol [PMID 25878060, 30196065]; 2,4-di-tert-butylphenol [PMID 31127318]; 2-(2-amino-3-methoxyphenyl)chromen-4-one [PMID 26363202, 27038254]; 2-methylcholine [PMID 21179406]; 4,4'-sulfonyldiphenol [PMID 30196065, 30951980, 31195007, 32155818]; 4-chloro-m-cresol [PMID 17964775]; 4-ethylphenol [PMID 31127318]; 4-isopropylphenol [PMID 31127318]; 4-tert-butylphenol [PMID 31127318]; 4-tert-octylphenol [PMID 31127318]; 5,6,7,8-tetrahydro-2-naphthol [PMID 31127318]; 8-Br-cAMP [PMID 22079614]; Arsenic [PMID 25304211]; Arsenic Trioxide [PMID 20458559]; Benzyl parahydroxybenzoate [PMID 23583298]; Bisphenol B; Butylparaben [PMID 23583298]; CGP 52608 [PMID 28238834]; Delta(9)-tetrahydrocannabinol [PMID 31054322]; Ethyl salicylate [PMID 23583298]; GSK 4716 [PMID 31127318]; LY294002 [PMID 27038254]; O-methyleugenol [PMID 32234424]; Rosiglitazone [PMID 25572481].
ESRRG is affected by afimoxifene [PMID 11447273, 15149736, 16889744, 23583298, 30951782]; aflatoxin B1 [PMID 20106945, 27153756, 30157460]; all-trans-retinoic acid [PMID 23724009]; arachidonyl-2'-chloroethylamide [PMID 27455076, 31912162]; aristolochic acid A [PMID 33212167]; benzo[a]pyrene [PMID 20106945, 27901495, 30157460, 32234424]; benzo[e]pyrene [PMID 30157460]; biochanin A [PMID 14638870]; bisphenol A [PMID 17964775, 18197296, 21123812, 22121209, 22707478, 23583298 and 18 more]; bisphenol F [PMID 31127318, 31195007]; carbamazepine [PMID 25979313]; crocidolite asbestos [PMID 17331233]; cyclosporin A [PMID 20106945]; daidzein [PMID 14638870, 32963737]; diethylstilbestrol [PMID 11559547]; dorsomorphin [PMID 27188386]; doxorubicin [PMID 29803840]; ethylparaben [PMID 23583298]; fenthion [PMID 20143881]; genistein [PMID 14638870, 32963737]; lithium chloride [PMID 23527032]; methapyrilene [PMID 30157460]; methyl salicylate [PMID 23583298]; methylmercury chloride [PMID 28001369]; methylparaben [PMID 23583298].
ESRRG is affected by nickel atom [PMID 24768652, 25583101]; ochratoxin A [PMID 30559759]; paracetamol [PMID 29067470, 32479839]; phenol red [PMID 31629898]; phenylmercury acetate [PMID 27188386]; pirinixic acid [PMID 19710929]; propylparaben [PMID 23583298]; sodium arsenite [PMID 28589171]; tamoxifen [PMID 16889744, 30467747]; testosterone enanthate [PMID 17440010]; thapsigargin [PMID 22378314]; trichostatin A [PMID 11705994, 24935251]; triclosan [PMID 30510588]; tunicamycin [PMID 22378314]; valproic acid [PMID 23179753, 24383497, 24935251, 25979313, 26272509, 27188386 and 2 more]; vorinostat [PMID 26272509, 27188386]; zoledronic acid [PMID 24714768].
ESRRG is in a complex with ESRRA; GJA1; NCOA1; NCOA2; PNRC1; PPARGC1A; RORA; SNAI1.